Sulfoacetaldehyde Degradation

ModelSEED biochemistry holds 5 reactions in this class.

Broader classes: Sulfur Compound Metabolism; Inorganic Nutrient Metabolism; Degradation/Utilization/Assimilation

Pathways whose reactions all fall in this class (3):
- sulfoacetaldehyde degradation I (2 reactions)
- sulfoacetaldehyde degradation II (1 reactions)
- sulfoacetaldehyde degradation III (2 reactions)